A compound

Properties
- Formula: C27H33N8O18P3
- Exact mass: 850.1126
- Mol weight: 850.51

Reactions
- Isonicotinoyl radical + NADP+ <=> this compound (R11909)

Pathways
- Drug metabolism - other enzymes (map00983)

This compound is Isonicotinoyl-NADP adduct.
KEGG compound C21760
Also called: INH-NADP adduct

Cross-references
- PubChem: 354264354
- PDB-CCD: 1DG[PDBj]
